EC 4.2.1.42: galactarate dehydratase

Reaction catalysed:
- galactarate = 5-dehydro-4-deoxy-D-glucarate + H2O
Other names: D-galactarate hydro-lyase
Comments:
- The enzyme from the bacterium Escherichia coli is specific for galactarate, while the enzyme from Salmonella typhimurium also has activity with L-talarate (cf. EC 4.2.1.156). cf. EC 4.2.1.158.
Class: Lyases (EC 4.-.-.-) > Carbon-oxygen lyases (EC 4.2.-.-) > Hydro-lyases (EC 4.2.1.-)
Rhea reactions: galactarate = 5-dehydro-4-deoxy-D-glucarate + H2O (RHEA:16005)
Cofactors recorded on its proteins: Fe(2+) (2), Mg(2+) (1)
Pathways recorded on its proteins:
- Carbohydrate acid metabolism; galactarate degradation; D-glycerate from galactarate (2)

Swiss-Prot proteins (3 in 3 organisms):
- Bacillus subtilis (strain 168): garD (P42240)
- Escherichia coli (strain K12): garD (P39829)
- Salmonella typhimurium (strain LT2 / SGSC1412 / ATCC 700720): STM3697 (Q8ZL58)
